Pathway: D-alanine biosynthesis
Organism: Coxiella burnetii (strain RSA 493 / Nine Mile phase I)

Class: Amino-acid biosynthesis

Sub-pathway: D-alanine from L-alanine
Step 1 of 1: Alanine racemase, gene alr (CBU_0869), UniProt Q83D71, EC 5.1.1.1
  L-alanine = D-alanine [RHEA:20249]
  Cofactors: pyridoxal 5'-phosphate
  Evidence for the pathway: by sequence model
